beta-lactamase class A CARB-5, RTG family
KEGG ortholog K19218
Symbol: blaCARB-5
EC: 3.5.2.6

[Pathways]
- beta-Lactam resistance (map01501)

[Functional classification]
- KEGG Orthology (KO) > Brite Hierarchies > Protein families: signaling and cellular processes > Antimicrobial resistance genes
- Enzymes > 3. Hydrolases > 3.5  Acting on carbon-nitrogen bonds, other than peptide bonds > 3.5.2  In cyclic amides > 3.5.2.6  beta-lactamase
- Antimicrobial resistance genes > Gene variants > beta-Lactamase genes > Class A [MT]
- Antimicrobial resistance: KEGG signatures [br01600.html] > Signature KOs for antimicrobial resistance

[Cross-references]
- COG: COG2367
- GO: 0008800

[References]
- Paul G et al. Novel carbenicillin-hydrolyzing beta-lactamase (CARB-5) from Acinetobacter calcoaceticus var. anitratus. FEMS Microbiol Lett 50:45-50 (1989) PMID:2786828
